Pik3r2: innate immunity interactions
Curated in InnateDB. Organism: Mus musculus.

- Axl interacts with Pik3r2 (physical association). coimmunoprecipitation, fibroblast, embryonic fibroblast cell line, PMID 9234702; pull down, fibroblast, embryonic fibroblast cell line, PMID 9234702
- Pik3r2 physically interacts with Kit (physical interaction). two hybrid, PMID 10022833